stattic
Homo sapiens, Comparative Toxicogenomics Database, MeSH C517409

Stattic results in decreased expression of protein:
- BCL2, PSMB1, PSMB2, PSMB3, PSMB4, PSMB5, PSMB6, PSMB7 (PMID 24627483)
- CPT1A (PMID 38936533)

Stattic results in decreased expression of mRNA:
- PSMB1, PSMB2, PSMB3, PSMB4, PSMB5, PSMB6, PSMB7 (PMID 24627483)
- MMP10 (PMID 22285823)

Stattic affects the expression of mRNA:
- MIR21 (PMID 24434654)

Stattic results in increased expression of protein:
- SQSTM1 (PMID 38460807)

Stattic affects the localization of protein:
- STAT3 (PMID 38936533)

Stattic results in decreased phosphorylation of protein:
- STAT3 (PMID 24627483)

Interactions in context:
- stattic inhibits the reaction [Arsenicals results in increased phosphorylation of AKT1 protein] (PMID 23255093)
- stattic inhibits the reaction [IL6 protein results in increased expression of APPA mRNA] (PMID 26297436)
- stattic inhibits the reaction [glycine-extended gastrin 17 results in increased expression of BCL2L1 mRNA] (PMID 19153190)
- stattic inhibits the reaction [glycine-extended gastrin 17 results in increased expression of BIRC5 mRNA] (PMID 19153190)
- stattic inhibits the reaction [IL6 protein results in increased expression of CCN2 mRNA] (PMID 25740948)
- stattic affects the reaction [[sodium arsenite results in increased abundance of Arsenic] which affects the expression of CCND1 protein] (PMID 33396024)
- stattic inhibits the reaction [CXCL8 protein promotes the reaction [[sodium arsenite results in increased abundance of Arsenic] which results in increased expression of CD44 protein]] (PMID 33396024)
- stattic inhibits the reaction [[sodium arsenite results in increased abundance of Arsenic] which results in increased expression of CD44 protein] (PMID 33396024)
- stattic inhibits the reaction [CXCL8 protein promotes the reaction [[sodium arsenite results in increased abundance of Arsenic] which results in decreased expression of CDH1 mRNA]] (PMID 33396024)
- stattic inhibits the reaction [Particulate Matter results in decreased expression of CDH1 protein] (PMID 39259283)
- stattic inhibits the reaction [[sodium arsenite results in increased abundance of Arsenic] which results in decreased expression of CDH1 mRNA] (PMID 33396024)
- stattic inhibits the reaction [[sodium arsenite results in increased abundance of Arsenic] which results in decreased expression of CDH1 protein] (PMID 33396024)
- stattic inhibits the reaction [IL6 protein results in increased expression of CISH mRNA] (PMID 26297436)
- stattic inhibits the reaction [IL6 protein results in increased expression of COL1A1 mRNA] (PMID 25740948)
- stattic inhibits the reaction [[IL6 protein results in increased phosphorylation of STAT3 protein] promotes the reaction [toosendanin results in decreased expression of CTSC protein]] (PMID 38460807)
- stattic affects the reaction [CXCL8 protein affects the reaction [[sodium arsenite results in increased abundance of Arsenic] which affects the expression of PCNA protein]] (PMID 33396024)
- stattic inhibits the reaction [CXCL8 protein promotes the reaction [[sodium arsenite results in increased abundance of Arsenic] which results in increased expression of SNAI1 mRNA]] (PMID 33396024)
- stattic inhibits the reaction [CXCL8 protein promotes the reaction [[sodium arsenite results in increased abundance of Arsenic] which results in increased expression of SNAI2 mRNA]] (PMID 33396024)
- stattic inhibits the reaction [CXCL8 protein promotes the reaction [[sodium arsenite results in increased abundance of Arsenic] which results in increased expression of TWIST1 mRNA]] (PMID 33396024)
- stattic inhibits the reaction [CXCL8 protein promotes the reaction [[sodium arsenite results in increased abundance of Arsenic] which results in increased expression of VIM mRNA]] (PMID 33396024)
- stattic inhibits the reaction [EGF protein results in increased expression of PSMB5 protein] (PMID 24627483)
- stattic inhibits the reaction [EGF protein results in increased phosphorylation of STAT3 protein] (PMID 24627483)
- stattic inhibits the reaction [Arsenicals results in increased phosphorylation of EZH2 protein] (PMID 23255093)
- stattic inhibits the reaction [IL6 protein results in increased expression of HIF1A mRNA] (PMID 29341321)
- stattic inhibits the reaction [IL6 protein results in increased expression of HIF1A protein] (PMID 29341321)
- stattic inhibits the reaction [Particulate Matter results in increased expression of ICAM1 protein] (PMID 29329563)
- stattic inhibits the reaction [IL6 protein results in increased expression of IL12A mRNA] (PMID 26297436)
- stattic affects the reaction [IL6 protein affects the phosphorylation of STAT3 protein] (PMID 25740948)
- [stattic co-treated with IL6 protein] results in increased expression of SOCS3 protein (PMID 25740948)
- stattic inhibits the reaction [IL6 protein results in increased activity of TGFB1 protein] (PMID 25740948)
- stattic inhibits the reaction [IL6 protein results in increased expression of TGFB1A mRNA] (PMID 26297436)
- stattic inhibits the reaction [IL6 protein results in increased expression of TGFB1 mRNA] (PMID 25740948)
- stattic inhibits the reaction [IL6 protein results in increased phosphorylation of STAT3 protein] (PMID 29341321)
- stattic inhibits the reaction [METTL3 protein promotes the reaction [sodium arsenite results in increased expression of KRT1 protein]] (PMID 36368553)
- stattic inhibits the reaction [METTL3 protein promotes the reaction [sodium arsenite results in increased expression of KRT10 protein]] (PMID 36368553)
- stattic results in increased lipidation of and results in increased localization of MAP1LC3B protein (PMID 38460807)
- stattic inhibits the reaction [arsenic trichloride results in increased phosphorylation of MAPK9 protein] (PMID 24434654)
- stattic inhibits the reaction [METTL3 protein promotes the reaction [sodium arsenite results in increased phosphorylation of STAT3 protein]] (PMID 36368553)
- stattic affects the reaction [arsenic trichloride affects the expression of MIR21 mRNA] (PMID 24434654)
- stattic affects the reaction [[sodium arsenite results in increased abundance of Arsenic] which affects the expression of PCNA protein] (PMID 33396024)
- stattic inhibits the reaction [arsenic trichloride results in increased expression of RIOX2 mRNA] (PMID 24434654)
- stattic inhibits the reaction [arsenic trichloride results in increased phosphorylation of RIOX2 protein] (PMID 24434654)
- stattic inhibits the reaction [Particulate Matter results in increased expression of SNAI1 protein] (PMID 39259283)
- stattic inhibits the reaction [[sodium arsenite results in increased abundance of Arsenic] which results in increased expression of SNAI1 mRNA] (PMID 33396024)
- stattic inhibits the reaction [[sodium arsenite results in increased abundance of Arsenic] which results in increased expression of SNAI1 protein] (PMID 33396024)
- stattic inhibits the reaction [[sodium arsenite results in increased abundance of Arsenic] which results in increased expression of SNAI2 mRNA] (PMID 33396024)
- stattic inhibits the reaction [[sodium arsenite results in increased abundance of Arsenic] which results in increased expression of SNAI2 protein] (PMID 33396024)
- stattic affects the reaction [Arsenicals affects the phosphorylation of STAT3 protein] (PMID 23255093)
- stattic inhibits the reaction [Particulate Matter results in increased phosphorylation of STAT3 protein] (PMID 39259283)
- stattic inhibits the reaction [Particulate Matter results in increased expression of TWIST1 protein] (PMID 39259283)
- stattic inhibits the reaction [[sodium arsenite results in increased abundance of Arsenic] which results in increased expression of TWIST1 mRNA] (PMID 33396024)
- stattic inhibits the reaction [[sodium arsenite results in increased abundance of Arsenic] which results in increased expression of TWIST1 protein] (PMID 33396024)
- stattic inhibits the reaction [Particulate Matter results in increased expression of VIM protein] (PMID 39259283)
- stattic inhibits the reaction [[sodium arsenite results in increased abundance of Arsenic] which results in increased expression of VIM mRNA] (PMID 33396024)
- stattic inhibits the reaction [[sodium arsenite results in increased abundance of Arsenic] which results in increased expression of VIM protein] (PMID 33396024)

Effects on cell and tissue processes:
- stattic affects acetyl-CoA metabolic process, in Hepatic Stellate Cells, Cell Line (PMID 38936533)
- [stattic affects acetyl-CoA metabolic process] which results in decreased abundance of Acetyl Coenzyme A, in Hepatic Stellate Cells, Cell Line (PMID 38936533)
- stattic inhibits the reaction [glycine-extended gastrin 17 results in decreased apoptotic process], in Esophagus, Cell Line, Tumor (PMID 19153190)
- stattic affects ATP metabolic process, in Hepatic Stellate Cells, Cell Line (PMID 38936533)
- [stattic affects ATP metabolic process] which results in decreased abundance of Adenosine Triphosphate, in Hepatic Stellate Cells, Cell Line (PMID 38936533)
- stattic affects the reaction [Cotinine affects cellular metabolic process], in Urinary Bladder, Cell Line, Tumor (PMID 31678612)
- stattic results in decreased cellular metabolic process, in Urinary Bladder, Cell Line, Tumor (PMID 31678612)
- stattic results in increased lipid droplet formation, in Hepatic Stellate Cells, Cell Line (PMID 38936533)
- stattic results in increased positive regulation of autophagosome assembly, in Hep G2 Cells (PMID 38460807)
- stattic promotes the reaction [toosendanin results in increased positive regulation of cell death], in Hep G2 Cells (PMID 38460807)
- stattic results in increased positive regulation of cell death, in Hep G2 Cells (PMID 38460807)
- stattic inhibits the reaction [Particulate Matter results in increased positive regulation of leukocyte cell-cell adhesion], in U937 Cells, A549 Cells (PMID 29329563)
- stattic affects protein import into nucleus, in Hepatic Stellate Cells, Cell Line (PMID 38936533)
- [stattic affects protein import into nucleus] which results in decreased import of STAT3 protein, in Hepatic Stellate Cells, Cell Line (PMID 38936533)
- stattic promotes the reaction [FGF2 protein results in increased stem cell differentiation], in Neural Stem Cells (PMID 24945434)
- [stattic promotes the reaction [FGF2 protein results in increased stem cell differentiation]] which affects the localization of STAT3 protein modified form, in Neural Stem Cells (PMID 24945434)
- [stattic promotes the reaction [FGF2 protein results in increased stem cell differentiation]] which results in increased expression of MNX1 mRNA, in Neural Stem Cells (PMID 24945434)
- stattic affects the reaction [CXCL8 protein affects the reaction [[sodium arsenite results in increased abundance of Arsenic] which affects wound healing, spreading of cells]], in Urothelium, Epithelial Cells, Cell Line, Transformed (PMID 33396024)
